Mevalonate arm of cholesterol biosynthesis pathway with inhibitors
Organism: Homo sapiens. WikiPathways WP4189.
Classified as: cholesterol biosynthetic pathway; altered cholesterol biosynthetic pathway; statin drug pathway

An analysis of the mevalonate branch of the cholesterol biosynthesis pathway, and a set of inhibitors directed against targets in this pathway. Inhibitors which have been found for Homo Sapiens are coloured red, those found for Rattus norvegicus orange.

View more details on where these reactions in the cell take place at WP4190. View the broader scope of cholesterol metabolism at WP430.

Steps of the pathway:
- Acetyl-CoA is converted to 3-hydroxy-3-methylglutaryl-CoA (catalysed by HMGCS1)
- 3-hydroxy-3-methylglutaryl-CoA is converted to mevaldyl-CoA (catalysed by HMGCR)
- mevaldyl-CoA is converted to mevalonate (catalysed by HMGCR)
- mevalonate is converted to mevalonate-P (catalysed by MVK)
- mevalonate-P is converted to mevalonate-PP (catalysed by PMVK)
- mevalonate-PP is converted to isopenthyl-PP (catalysed by MVD)
- isopenthyl-PP is converted to dimethylallyl-PP (catalysed by (IDI1, IDI2))
- isopenthyl-PP is converted to geranyl-PP (catalysed by FDPS, GGPS1)
- dimethylallyl-PP is converted to geranyl-PP (catalysed by GGPS1, FDPS)
- geranyl-PP + isopenthyl-PP is converted to famesyl-PP (catalysed by GGPS1, FDPS)
- famesyl-PP + isopenthyl-PP is converted to geranylgeranyl-PP (catalysed by GGPS1)
- famesyl-PP is converted to presqualene-PP (catalysed by FDFT1)
- geranylgeranyl-PP is converted to [protein prenylation]
- presqualene-PP is converted to squalene (catalysed by FDFT1)
- squalene leads to [cholesterol synthesis]
- acetoacetyl-CoA is converted to 3-hydroxy-3-methylglutaryl-CoA
- L-659699 inhibits HMGCS1 (PMID 2890166)
- (rosuvastatin, cerivastatin, atorvastatin, lovastatin, simvastatin, CHEMBL39312, CHEMBL39102, Fluvastatin) inhibits HMGCR
- (zoledronic acid, NE97220, Risedronate, NE58062, NE58018) inhibits FDPS
- farnesyl thiodiphosphate inhibits MVK
- (Cinnamic acid, 3-hydroxy-3-methyl-6-phosphohexanoic acid, isoferulic acid, p-coumaric acid) inhibits PMVK
- (2-fluoromevalonate 5-diphosphate, P'-geranyl 3,5,9-trihydroxy-3- methylnonanate 9-diphosphate) inhibits MVD
- (6-fluoromevalonate 5-diphosphate, diphosphoglycolyl proline, CHEMBL1160330, CHEMBL1160328, P'-geranyl 2-fluoromevalonate 5-diphosphate) inhibits MVD
- (BPH-628, BPH-608, BPH-675, BPH-629, BPH-676) inhibits GGPS1
- ((+)-Zaragozic acid, BPH-830, CHEMBL24362, sq-109, CHEMBL1208103, [1-(Hydroxycarbamoyl)-4- (3-phenoxyphenyl)butyl]phosphonate, CHEMBL1207858, Compound 13, (1-Methyl-1-{[3-(3-phenoxyphenyl)propyl] carbamoyl}ethyl)phosphonate) inhibits FDFT1

Gene products (2): HMGCR, MVD

Small molecules: (+)-Zaragozic acid (CHEBI:83934), dimethylallyl-PP (Wikidata Q417398), 6-fluoromevalonate 5-diphosphate (Wikidata Q27074009), L-659699 (PubChem-compound 6440895), rosuvastatin (Wikidata Q415159), Cinnamic acid (HMDB0000567), 2-fluoromevalonate 5-diphosphate (Wikidata Q27071897), Acetyl-CoA (CHEBI:15351), zoledronic acid (Wikidata Q28852343), BPH-628 (Wikidata Q27075447), 3-hydroxy-3-methylglutaryl-CoA (Wikidata Q27108899), acetoacetyl-CoA (Wikidata Q2639429), farnesyl thiodiphosphate (Wikidata Q27077283), mevaldyl-CoA, mevalonate (Wikidata Q27109878), mevalonate-P (Wikidata Q27464491), mevalonate-PP (Wikidata Q45415198), isopenthyl-PP (Wikidata Q417403), geranyl-PP (Wikidata Q418125), famesyl-PP (Wikidata Q2699676), geranylgeranyl-PP (Wikidata Q774795), presqualene-PP (Wikidata Q27088444), squalene (Wikidata Q407560), cerivastatin (Wikidata Q423439), atorvastatin (Wikidata Q668093), lovastatin (Wikidata Q417740), simvastatin (Wikidata Q670131), CHEMBL39312 (CHEMBL39312), CHEMBL39102 (CHEMBL39102), Fluvastatin (Wikidata Q417942), 3-hydroxy-3-methyl-6-phosphohexanoic acid (Wikidata Q27073729), isoferulic acid (Wikidata Q27096447), p-coumaric acid (Wikidata Q99374), diphosphoglycolyl proline (Wikidata Q27077077), CHEMBL1160330 (CHEMBL1160330), CHEMBL1160328 (CHEMBL1160328), P'-geranyl 2-fluoromevalonate 5-diphosphate (Wikidata Q27088347), P'-geranyl 3,5,9-trihydroxy-3- methylnonanate 9-diphosphate (PubChem-compound 11650985), NE97220 (Wikidata Q27087890), Risedronate (HMDB0015022), NE58062 (Wikidata Q27087889), NE58018 (PubChem-compound 405372), BPH-608 (Wikidata Q27075443), BPH-675 (Wikidata Q27075451), BPH-629 (Wikidata Q27075449), BPH-676 (Wikidata Q27075453), BPH-830 (Wikidata Q27075459), CHEMBL24362 (CHEMBL24362), sq-109 (Wikidata Q7392720), CHEMBL1208103 (CHEMBL1208103), [1-(Hydroxycarbamoyl)-4- (3-phenoxyphenyl)butyl]phosphonate (PubChem-compound 44185382), CHEMBL1207858 (CHEMBL1207858), Compound 13 (PubChem-compound 44185378), (1-Methyl-1-{[3-(3-phenoxyphenyl)propyl] carbamoyl}ethyl)phosphonate (PubChem-compound 44185378)

Linked pathways: cholesterol synthesis; protein prenylation
Notes on components:
- L-659699: Only found for Rattus norvegicus. L-659699 is a.k.a. (E,E)-11-[3-(hydroxymethyl)-4-oxo-2-oxytanyl]-3,5,7-trimethyl-2,4-undecadienenoic acid
- Cinnamic acid: Only found for Rattus norvegicus.
- 2-fluoromevalonate 5-diphosphate: Only found for Rattus norvegicus.
- 3-hydroxy-3-methyl-6-phosphohexanoic acid: Only found for Rattus norvegicus.
- isoferulic acid: Only found for Rattus norvegicus.
- p-coumaric acid: Only found for Rattus norvegicus.
- P'-geranyl 3,5,9-trihydroxy-3- methylnonanate 9-diphosphate: Only found for Rattus norvegicus.
- Compound 13: PMID: 19456099
Literature for components:
- mevaldyl-CoA: PMID 23898905
- Compound 13: PMID 19
References:
- Haines BE et al. (2013) The increasingly complex mechanism of HMG-CoA reductase. Acc Chem Res. PMID 23898905
- Benson HE et al. (2017) Is systems pharmacology ready to impact upon therapy development? A study on the cholesterol biosynthesis pathway. Br J Pharmacol. PMID 28910500
- Greenspan MD et al. (1987) Inhibition of hydroxymethylglutaryl-coenzyme A synthase by L-659,699. Proc Natl Acad Sci U S A. PMID 2890166
- Halaris AE et al. (1975) Antidepressant drugs affect dopamine uptake. Biochem Pharmacol. PMID 19